Regulon: MetR regulon
Organism: Erwinia amylovora ATCC 49946
Source: RegPrecise 3
Regulator type: Transcription factor
Regulation mode: repressor (activator)
Size: 7 genes in 7 operons
Method: comparative genomics reconstruction; positions are relative to the first gene's start codon
Biological process: Methionine biosynthesis
Effector: Homocysteine
Regulator family: LysR
Regulator locus tag: EAM_0197
Regulog: MetR - Enterobacteriales

Regulated operons:
- metR. Sites: GCGCAAAATATTCAC at -35 (score 3.6); GTGAAGGACTCTCAT at -13 (score 4.7). Genes: metR (EAM_0197): Homocysteine-responsive transcriptional regulator of methionine metabolism, LysR family.
- metF. Sites: CTGAAATTTCCTCAT at -146 (score 4.6); ATGAGTTTTTTCCAT at 0 (score 3.9). Genes: metF (EAM_0135): 5,10-methylenetetrahydrofolate reductase (EC 1.5.1.20).
- glyA. Site: ATGAGGATCATGCAA at -213 (score 3.8). Genes: glyA (EAM_2497): Serine hydroxymethyltransferase (EC 2.1.2.1).
- metE2. Sites: ATGAATTTTTCTCAG at -163 (score 4.4); ATGAAATTTTGTCGT at -143 (score 3.7). Genes: metE2 (EAM_0952): Methionine synthase II, vitamin-B12 independent (EC 2.1.1.14).
- luxS. Site: TCGAGAAAGTTTCAT at -51 (score 3.8). Genes: luxS (EAM_2633): S-ribosylhomocysteine lyase (EC 4.4.1.21) / Autoinducer-2 production protein LuxS.
- metA. Site: ATGAAACATTTTCAA at -110 (score 4.7). Genes: metA (EAM_0250): Homoserine O-succinyltransferase (EC 2.3.1.46).
- metE. Site: ATGAGAGTCCTTCAC at -152 (score 4.7). Genes: metE (EAM_0198): 5-methyltetrahydropteroyltriglutamate--homocysteine methyltransferase (EC 2.1.1.14).
